SEC24A (SEC24 family, member A (S. cerevisiae))
Signalling relations curated in SPIKE. Organism: Homo sapiens.

Interacts with: TRIP13 (IP) [PMID 16189514]